YNCM0020W (SGD:S000006599)
GO-CAM causal activity model. Organism: Saccharomyces cerevisiae S288C.

Annotated activities:
- YNCM0020W acts in regulation of translation in response to stress [PMID 27609601]
- YNCM0020W acts in translational elongation [PMID 9023104]
- YNCM0020W has ribosome binding [PMID 27609601]
- YNCM0020W has translation repressor activity [PMID 27609601]
- YNCM0020W has triplet codon-amino acid adaptor activity [PMID 9023104]
Other statements:
- YNCM0020W (located in cytosol) [PMID 9023104]